Kinetic measurements of one enzymatic reaction
Enterococcus faecalis: NADH peroxidase (EC 1.11.1.1), npr (P37062). Source: Quinone reductase reaction catalyzed by Streptococcus faecalis NADH peroxidase (PMID 7756294).
  - forward direction; rate law Michaelis-Menten; pH 7.5, 25 °C; Km(Naphthazarin) 7.7e-06 ± 1.5e-06 M, kcat 2.4 ± 0.2 s^-1, kcat/Km(Naphthazarin) 3e+05 ± 5e+04 M^-1 s^-1

Reaction: NADH + H+ + Naphthazarin <-> NAD+ + 5,8-Dihydroxy-hydronaphthoquinone (SABIO-RK)